Candidate Homo sapiens genes, from OCR of the figure and alias matching: BAD, ACE, TH, HBD

Caption: Pathway insertion strategy into a Δadh P. thermoglucosidasius strain. PlasmidpBUT17 was first used for insertion of the operon containing the second half of the pathway, along with a tetR-Ptet inducible promoter system, replacing ldh. Plasmid pBUT28 was used for insertion of the operon containing the first half, and plasmid pBUT22 for insertion of the promoter on this operon. Further variations of pBUT22 were utilised where the Ptet promoter was replaced by constitutive promoters P10, P13 and P15 stemming from the library described by Pogrebnyakov et al. (2017)
Paper: Metabolic engineering of Parageobacillus thermoglucosidasius for thermophilic production of 1-butanol. Pablo Doménech, et al. AMB Express. 2025;15(NA). PMC12075064, F2
Pathway figure: Pathway insertion strategy into a Δadh P
